Left side:
- 7,9,10-trihydroxy-3-(2-oxopropyl)-1H-benzo[g]isochromen-1-one: CHEBI:146009; formula C16H12O6, charge 0; SMILES CC(=O)Cc1cc2cc3cc(O)cc(O)c3c(O)c2c(=O)o1
- S-adenosyl-L-methionine [S-adenosyl-L-methionine zwitterion]: CHEBI:59789; formula C15H23N6O5S, charge 1; SMILES C[S+](CC[C@H]([NH3+])C(=O)[O-])C[C@H]1O[C@@H](n2cnc3c(N)ncnc32)[C@H](O)[C@@H]1O
Right side:
- 9,10-dihydroxy-7-methoxy-3-(2-oxopropyl)-1H-benzo[g]isochromen-1-one: CHEBI:146010; formula C17H14O6, charge 0; SMILES COc1cc(O)c2c(O)c3c(=O)oc(CC(C)=O)cc3cc2c1
- S-adenosyl-L-homocysteine [S-adenosyl-L-homocysteine zwitterion]: CHEBI:57856; formula C14H20N6O5S, charge 0; SMILES Nc1ncnc2c1ncn2[C@@H]1O[C@H](CSCC[C@H]([NH3+])C(=O)[O-])[C@@H](O)[C@H]1O
- H(+) [hydron]: CHEBI:15378; formula H, charge 1; SMILES [H+]
Reaction SMILES (left to right): CC(=O)C/C1=C/C2=C(C(=O)O1)/C(O)=C1/C(O)=CC(O)=C/C1=C\2.C[S+](CC[C@H]([NH3+])C(=O)[O-])C[C@H]1O[C@@H](N2C=NC3=C2N=CN=C3N)[C@H](O)[C@@H]1O>>COC1=CC2=C\C3=C(C(=O)O\C(CC(C)=O)=C/3)/C(O)=C\2C(O)=C1.NC1=NC=NC2=C1N=CN2[C@@H]1O[C@H](CSCC[C@H]([NH3+])C(=O)[O-])[C@@H](O)[C@H]1O.[H+]
Status: approved, chemically balanced.

Enzymes curated in Swiss-Prot (1 proteins, 1 organisms):
- Paecilomyces variotii (Byssochlamys spectabilis): VdtC, O-methyltransferase VdtC (A0A443HJY8; physiological direction left-to-right; experimental; PMID:31045362)

Literature: PMID:31045362

These participants make up RHEA:62864: 7,9,10-trihydroxy-3-(2-oxopropyl)-1H-benzo[g]isochromen-1-one + S-adenosyl-L-methionine = 9,10-dihydroxy-7-methoxy-3-(2-oxopropyl)-1H-benzo[g]isochromen-1-one + S-adenosyl-L-homocysteine + H(+)
